MNXR185393: reaction in the MetaNetX namespace

Reaction: O2 + cis-14-isoprene = (4Z,8Z,12Z,16Z,20Z,24Z)-4,8,12,16,20,24-hexamethyl-28-oxononacosa-4,8,12,16,20,24-hexaenal + (4Z,8Z,12Z,16Z,20Z)-4,8,12,16,20-pentamethyl-24-oxopentacosa-4,8,12,16,20-pentaenal + (4Z,8Z,12Z,16Z)-4,8,12,16-tetramethyl-20-oxohenicosa-4,8,12,16-tetraenal + (4Z,8Z,12Z)-4,8,12-trimethyl-16-oxoheptadeca-4,8,12-trienal
Not balanced or not checked.
Compounds:
- O2 (MNXM735438; chebi:15379), O2, charge 0, SMILES O=O
- cis-14-isoprene (MNXM744234; seedM:cpd36434), C15H24*2, charge 0, SMILES [*]C/C=C(/C)CC/C=C(/C)CC/C=C(/C)C[*]
- (4Z,8Z,12Z,16Z,20Z,24Z)-4,8,12,16,20,24-hexamethyl-28-oxononacosa-4,8,12,16,20,24-hexaenal (MNXM818663; metacycM:CPD-20490), C35H56O2, charge 0, SMILES CC(=O)CC/C=C(/C)CC/C=C(/C)CC/C=C(/C)CC/C=C(/C)CC/C=C(/C)CC/C=C(/C)CCC=O
- (4Z,8Z,12Z,16Z,20Z)-4,8,12,16,20-pentamethyl-24-oxopentacosa-4,8,12,16,20-pentaenal (MNXM818664; metacycM:CPD-20491), C30H48O2, charge 0, SMILES CC(=O)CC/C=C(/C)CC/C=C(/C)CC/C=C(/C)CC/C=C(/C)CC/C=C(/C)CCC=O
- (4Z,8Z,12Z,16Z)-4,8,12,16-tetramethyl-20-oxohenicosa-4,8,12,16-tetraenal (MNXM818665; metacycM:CPD-20492), C25H40O2, charge 0, SMILES CC(=O)CC/C=C(/C)CC/C=C(/C)CC/C=C(/C)CC/C=C(/C)CCC=O
- (4Z,8Z,12Z)-4,8,12-trimethyl-16-oxoheptadeca-4,8,12-trienal (MNXM818666; metacycM:CPD-20493), C20H32O2, charge 0, SMILES CC(=O)CC/C=C(/C)CC/C=C(/C)CC/C=C(/C)CCC=O
EC numbers: 1.13.11.ah

The same reaction in each source database:
- ModelSEED rxn43823: O2 + cis-14-isoprene = (4Z,8Z,12Z,16Z,20Z)-4,8,12,16,20-pentamethyl-24-oxopentacosa-4,8,12,16,20-pentaenal + (4Z,8Z,12Z)-4,8,12-trimethyl-16-oxoheptadeca-4,8,12-trienal + (4Z,8Z,12Z,16Z,20Z,24Z)-4,8,12,16,20,24-hexamethyl-28-oxononacosa-4,8,12,16,20,24-hexaenal + (4Z,8Z,12Z,16Z)-4,8,12,16-tetramethyl-20-oxohenicosa-4,8,12,16-tetraenal
